An immune synapse and downstream events
Novel antibodies targeting immune regulatory checkpoints for cancer therapy. Chern Siang Lee, et al. Br J Clin Pharmacol. 2013 Aug;76(2):233-247. PMC3731598, F1

Schematic representation of an immune synapse and downstream events. Signal 1 is generated by T-cell receptor (TCR) recognition of peptide antigen presented on major histocompatibility complex (MHC) by antigen-presenting cells (APCs, e.g. dentritic cells) or tumour cells. Signal 2 is provided by co-regulatory (co-stimulatory or inhibitory) molecules interacting with their cognate ligands expressed on APCs. These co-regulatory molecules can be expressed constitutively in naive T-cells (e.g. CD28 and CD27) or induced by TCR engagement leading to expression at different time points of T-cell activation. Signal 3 is mostly provided by cytokines secreted by APCs or other immune cells including CD4 T-helper cells to help regulate the effector differentiation pathway. Successful activation of a naive CD8 T-cell allows survival and proliferation of the reactive clone, allowing their progeny to differentiate into cytotoxic T lymphocytes that kill tumour cells expressing the tumour associated antigen. Unsuccessful activation leads to anergy or deletion of the T-cell. Transient, abortive activation of T-cells leading to deletion or anergy may occur in the context of antigen presentation by immature (or insufficiently activated) dendritic cells. CD40/CD40L and 4-1BB/4-1BBL are known as bi-directional signalling molecules and ligand engagement activates intra-cellular signalling transduction pathways. Furthermore the receptors can also be expressed on the target cell and may play a part in therapy with mAb. LAG3, lymphocyte activation gene 3; TIM3, T-cell immunoglobulin and mucin domain 3; GAL-9, galectin-9; PD-1, programmed death-1; PDL-1, programmed death ligand-1; HVEM, herpes virus entry mediator; BTLA, B and T lymphocyte activator; CTLA4, cytotoxic T-lymphocyte associated antigen 4; VISTA, V-domain Ig suppressor of T-cell activation; TNFR, tumour necrosis factor receptor

Candidate Homo sapiens genes, from OCR of the figure and alias matching: LAG3, BTLA, CTLA4, CD28, CD40, CD70, CD27
